Molybdenum
Homo sapiens, Comparative Toxicogenomics Database, MeSH D008982

Molybdenum analog results in increased activity of protein:
- CASP3, CASP7, CASP8, CASP9 (PMID 26391003)

Molybdenum results in decreased expression of protein:
- PRL (PMID 19595304)

Interactions in context:
- [Air Pollutants, Occupational results in increased abundance of Molybdenum] which results in increased expression of MIR196B mRNA (PMID 27506416)
- Molybdenum analog results in increased expression of and results in increased phosphorylation of TP53 protein (PMID 26391003)

Effects on cell and tissue processes:
- Molybdenum analog results in increased apoptotic process, in Blood, Cell Line, Tumor (PMID 26391003)
- Molybdenum analog results in increased apoptotic process, in Jurkat Cells (PMID 26391003)
- Molybdenum analog results in increased cell death, in Blood, Cell Line, Tumor (PMID 26391003)
- Molybdenum analog results in increased cell death, in Jurkat Cells (PMID 26391003)
- Molybdenum analog results in decreased cell population proliferation, in Jurkat Cells (PMID 26391003)
- Molybdenum analog results in decreased cell population proliferation, in Blood, Cell Line, Tumor (PMID 26391003)
- Molybdenum analog results in decreased cell population proliferation, in MCF-7 Cells (PMID 26391003)
- Molybdenum analog results in decreased cell population proliferation, in HeLa Cells (PMID 26391003)
- Molybdenum analog results in decreased cell population proliferation, in HT29 Cells (PMID 26391003)
- Molybdenum analog results in decreased cell population proliferation, in HL-60 Cells (PMID 26391003)
- Molybdenum analog results in decreased cell population proliferation, in Colon, Cell Line, Tumor (PMID 26391003)
- Molybdenum analog results in decreased cell population proliferation, in Lung, Cell Line, Tumor (PMID 26391003)
- Molybdenum analog results in decreased cell population proliferation, in Stomach, Cell Line, Tumor (PMID 26391003)
- Molybdenum analog results in decreased cell population proliferation, in Pancreas, Cell Line, Tumor (PMID 26391003)
- Molybdenum results in decreased cell population proliferation, in Breast, Cell Line, Tumor (PMID 26391003)
- Molybdenum affects insulin metabolic process, in Serum (PMID 25867198)
- [[Industrial Waste results in increased abundance of Trace Elements] which results in increased abundance of Molybdenum] which affects lymphocyte homeostasis, in Lymphocytes (PMID 34083740)
- [[Industrial Waste results in increased abundance of Trace Elements] which results in increased abundance of Molybdenum] which results in decreased platelet formation, in Blood Platelets (PMID 34083740)
- [Cobalt co-treated with Chromium co-treated with Molybdenum] results in increased positive regulation of apoptotic process, in Spermatozoa (PMID 24723216)
- Molybdenum affects regulation of blood pressure, in Cardiovascular System (PMID 33407552)
- Molybdenum affects response to oxidative stress, in Urine (PMID 30529889)
